A compound

Properties
Formula: C21H22O11
Exact mass: 450.1162
Mol weight: 450.3928

Classification
Lipids > PK  Polyketides > PK12 Flavonoids > PK1214 Flavanones
Glycosides > O-glycosides > Flavonoid glycosides > Flavanones

The compound described above: Neocarthamin
KEGG compound C17675

Cross-references
PubChem: 96024018
ChEBI: 81267
